Kinetic measurements of one enzymatic reaction
Escherichia coli: 3-carboxyethylcatechol 2,3-dioxygenase (EC 1.13.11.16).
  - forward direction; rate law Michaelis-Menten; pH 8, 20 °C; Km(Methyl-2,3-dihydroxyphenylpropionate) 3.7e-05 M, concentration(Methyl-2,3-dihydroxyphenylpropionate) 7.4e-06 to 0.000185 M

Reaction: O2 + Methyl-2,3-dihydroxyphenylpropionate <-> 2-Hydroxy-6-oxonona-2,4-dienoic acid-9-methylester (SABIO-RK)
MetaNetX Reaction: MNXR172940